# 8-epi-Cedrol
KEGG compound C18245

[Properties]
- Formula: C15H26O
- Exact mass: 222.1984
- Mol weight: 222.37

[Reactions]
- trans,trans-Farnesyl diphosphate + H2O <=> 8-epi-Cedrol + Diphosphate (R09140, EC 4.2.3.39)

[Pathways]
- Sesquiterpenoid and triterpenoid biosynthesis (map00909)
- Biosynthesis of secondary metabolites (map01110)

[Classification]
- Lipids > PR  Prenol lipids > PR01 Isoprenoids > PR0103 C15 isoprenoids (sesquiterpenes) > PR010369 Cedrane and isocedrane sesquiterpenoids
- Phytochemical compounds > Terpenoids > Sesquiterpenoids (C15) > Bisabolanes

[Cross-references]
- PubChem: 103061427
